A pathway in Canis familiaris.

Steps of the pathway (the order is not curated; it follows the arrows of the diagram):
1. SORBS1 is linked to VCL
2. ZYX is linked to VASP
3. TNS1 is linked to VCL
4. ITGB is linked to ACTN
5. ITGB is linked to TLN1
6. ITGB is linked to (CAV2, CAV3, CAV1)
7. ITGB is linked to SHC1
8. TLN1 is linked to PTK2
9. TLN1 is linked to CAPNS1
10. PTK2 -> BCAR1
11. PTK2 -> PIK3R2
12. BCAR1 -> CRK
13. CRK -> RAPGEF1
14. RAPGEF1 -> (RAP1A, RAP1B)
15. (RAP1A, RAP1B) -> MAPK10
16. MAPK10 -> cell maintenance (dashed line)
17. CDC42 (LOC607535) -> PAK
18. PAK -> MAPK10
19. PAK is linked to ARHGEF7
20. PXN -> BCAR1
21. PXN -> GIT2
22. PXN is linked to PTK2
23. GIT2 -> ARHGEF7
24. RAC2 -> PAK
25. RAC2 -> cell motility (dashed line)
26. PDPK1 -> (AKT3, AKT2, AKT1)
27. (AKT3, AKT2, AKT1) -> cell maintenance (dashed line)
28. CAPN -> SRC
29. SRC -> PTK2
30. PTK2 -> MEK
31. MEK -> ERK
32. ERK -> MYLK2
33. ERK -> cell proliferation (dashed line)
34. MYLK2 -> MYO
35. MYO is linked to F-actin
36. (PIK3R2, p110) -> signaling system; Phosphatidylinositiol
37. (PIK3R2, p110) -> (AKT3, AKT2, AKT1)
38. RHO -> PI5K
39. RHO -> (ROCK1, ROCK2)
40. PI5K -> signaling system; Phosphatidylinositiol
41. (ROCK1, ROCK2) -> MYO-P
42. MYO-P -> MYO
43. GRB2 -> SOS1
44. SOS1 -> HRAS
45. HRAS -> RAF
46. RAF -> MEK

Also drawn, without a connecting line: DOCK1; SRC; CSK; RAC1; ILK; RAC3; LOC476352 (SHC3); FYN; RAF1; MAP2K1; MAPK1; BRAF; MAP2K2; MAPK4; ARAF; MAP2K3; MAPK6; MAP2K5; MAPK7; MAP2K6; MAPK12; ITGA1; ITGA7; ITGAE; ITGB1; ITGB7; SEPP1 (SELENOP); PAK1; CAPN1; CAPN7; ITGA2; ITGA8; ITGAD (LOC607096); ITGB2; ITGB8; PAK2; CAPN2; CAPN9; ITGA3; ITGA9; ITGAL; ITGB3; PAK3; CAPN3; CAPN10; ITGA4; ITGA10; ITGAM; ITGB4; PAK4; CAPN5; CAPN11; ITGA5; ITGA11; ITGAV; ITGB5; PAK6; CAPN6; ITGA6; ITGA2B; ITGAX; ITGB6

Gene products (99): ITGA4, CAPN9, ILK, PTK2, ITGB3, ITGAE, SOS1, ZYX, RAP1A, ITGAM, CRK, ITGA7, ITGB7, CAPN5, LOC607096, SELENOP, ROCK1, ITGAV, ITGA3, VCL, RAPGEF1, ITGA2B, CAPN6, RAC2, PXN, PAK6, MAP2K1, BCAR1, ITGB4, ITGB8, PDPK1, CAPN3, SRC, DOCK1, VAV3, BRAF, CAV2, ITGAL, ARAF, CAPN11, CAPN10, ITGAX, ITGA1, FYN, MAPK10, CSK, CAV3, RHO, HRAS, MAPK7, CAV1, ITGB6, MAPK6, SHC1, ITGB1, CAPN2, AKT3, MAP2K2, PIK3R2, ITGA9, TNS1, CAPN7, ITGA5, ITGA10, RAF1, VAV2, LOC607535, MAP2K5, CAPNS1, ITGB2, PAK2, MAP2K3, MAPK1, SORBS1, RAP1B, MAP2K6, PAK3, ITGA2, AKT2, CAPN1, RAC1, ROCK2, GIT2, VASP, ITGA6, PAK1, AKT1, GRB2, ITGB5, ITGA8, ITGA11, ARHGEF7, MYLK2, PAK4, MAPK4, MAPK12, RAC3, TLN1, SHC3

Pathway name: Integrin-mediated cell adhesion
Canis familiaris pathway, WikiPathways WP1185
This pathway was inferred from Homo sapiens pathway WP185(r21067)] with a 84% conversion rate.
Classified as: integrin mediated signaling pathway

Integrins are receptors that mediate attachment between a cell and the tissues surrounding it, which may be other cells or the extracellular matrix (ECM). They also play a role in cell signaling and thereby define cellular shape, mobility, and regulate the cell cycle.

Source: Wikipedia

Diagram labels: C3G; p130 Cas; ITGA; ECM; F-actin; PI3K; Integrin alpha; Integrin beta; CAPN; PAK
Notes on components:
- CAPN9: CAPN9; calpain 9 (nCL-4) [EC:3.4.22.17
- ILK: ILK; integrin-linked kinase [EC:2.7.1.-]
- PTK2: PTK2; PTK2 protein tyrosine kinase 2 [EC:2.7.1.112
- SOS1: SOS1; son of sevenless homolog 1 (Drosophila)
- RAP1A: RAP1A; RAP1A member of RAS oncogene family
- CRK: CRK; v-crk sarcoma virus CT10 oncogene homolog (avian
- CAPN5: CAPN5; calpain
- SEPP1 (SELENOP): SEPP1; selenoprotein P plasma
- ROCK1: ROCK1; Rho-associated coiled-coil containing protein kinase
- VCL: VCL; vinculin
- RAPGEF1: GRF2; guanine nucleotide-releasing factor 2 (specific for crk proto-oncogene
- CAPN6: CAPN6; calpain 6 [EC:3.4.22.17]
- RAC2: RAC2; ras-related C3 botulinum toxin substrate 2 (rho family small GTP binding protein Rac2)
- PXN: PXN; paxillin
- PAK6: PAK6; p21(CDKN1A)-activated kinase
- MAP2K1: MAP2K1; mitogen-activated protein kinase kinase 1 [EC:2.7.1.-]
- BCAR1: BCAR1; breast cancer anti-estrogen resistance 1
- PDPK1: PDPK1; 3-phosphoinositide dependent protein kinase-1 [EC:2.7.1.37]
- CAPN3: CAPN3; calpain 3 (p94) [EC:3.4.22.17]
- SRC: SRC; v-src sarcoma (Schmidt-Ruppin A-2) viral oncogene homolog (avian) [EC:2.7.1.112]
- DOCK1: DOCK1; dedicator of cyto-kinesis
- VAV3: VAV3; vav 3 oncogene
- BRAF: BRAF; v-raf murine sarcoma viral oncogene homolog B1 [EC:2.7.1.-]
- CAV2: CAV2; caveolin 2
- ARAF: ARAF1; v-raf murine sarcoma 3611 viral oncogene homolog 1 [EC:2.7.1.-]
- CAPN11: CAPN11; calpain 11 [EC:3.4.22.17]
- CAPN10: CAPN10; calpain 10 [EC:3.4.22.17
- FYN: FYN; FYN oncogene related to SRC FGR YES [EC:2.7.1.112]
- CSK: CSK; c-src tyrosine kinase [EC:2.7.1.112]
- CAV3: CAV3; caveolin 3
- RHO: RHO; rhodopsin (opsin 2 rod pigment) (retinitis pigmentosa 4 autosomal dominant)
- MAPK7: MAPK7; mitogen-activated protein kinase 7 [EC:2.7.1.-
- CAV1: CAV1; caveolin 1 caveolae protein 22kD
- MAPK6: MAPK6; mitogen-activated protein kinase 6 [EC:2.7.1.-]
- SHC1: SHC1; SHC (Src homology 2 domain containing) transforming protein 1
- CAPN2: CAPN2; calpain 2 (m/II) large subunit [EC:3.4.22.17]
- AKT3: AKT3; v-akt murine thymoma viral oncogene homolog 3 (protein kinase B gamma) [EC:2.7.1.-]
- MAP2K2: MAP2K2; mitogen-activated protein kinase kinase 2 [EC:2.7.1.-]
- PIK3R2: PIK3R2; phosphoinositide-3-kinase regulatory subunit polypeptide 2 (p85 beta)
- CAPN7: CAPN7; calpain 7 [EC:3.4.22.17
- RAF1: RAF1; v-raf-1 murine leukemia viral oncogene homolog 1 [EC:2.7.1.-]
- VAV2: VAV2; vav 2 oncogene
- CDC42 (LOC607535): CDC42; cell division cycle 42 (GTP binding protein 25kD)
- MAP2K5: MAP2K5; mitogen-activated protein kinase kinase 5 [EC:2.7.1.-]
- CAPNS1: CAPNS1; calpain small subunit 1 [EC:3.4.22.17]
- PAK2: PAK2; p21 (CDKN1A)-activated kinase 2 [EC:2.7.1.-]
- MAP2K3: MAP2K3; mitogen-activated protein kinase kinase 3 [EC:2.7.1.-]
- MAPK1: MAPK1; mitogen-activated protein kinase 1 [EC:2.7.1.-]
- SORBS1: SH3D5; SH3-domain protein 5 (ponsin
- RAP1B: RAP1B; RAP1B member of RAS oncogene family
- MAP2K6: MAP2K6; mitogen-activated protein kinase kinase 6 [EC:2.7.1.-
- PAK3: PAK3; p21 (CDKN1A)-activated kinase 3 [EC:2.7.1.-]
- AKT2: AKT2; v-akt murine thymoma viral oncogene homolog 2 [EC:2.7.1.-]
- CAPN1: CAPN1; calpain 1 (mu/I) large subunit [EC:3.4.22.17]
- RAC1: RAC1; ras-related C3 botulinum toxin substrate 1 (rho family small GTP binding protein Rac1)
- ROCK2: ROCK2; Rho-associated coiled-coil containing protein kinase
- GIT2: GIT2; G protein-coupled receptor kinase-interactor 2
- VASP: VASP; vasodilator-stimulated phosphoprotein
- PAK1: PAK1; p21/Cdc42/Rac1-activated kinase 1 (STE20 homolog yeast) [EC:2.7.1.-]
- AKT1: AKT1; v-akt murine thymoma viral oncogene homolog 1 [EC:2.7.1.-]
- GRB2: GRB2; growth factor receptor-bound protein 2
- ARHGEF7: ARHGEF7; Rho guanine nucleotide exchange factor (GEF) 7
- MYLK2: MYLK2; myosin light chain kinase 2 skeletal muscle [EC:2.7.1.117
- PAK4: PAK4; p21(CDKN1A)-activated kinase 4 [EC:2.7.1.-]
- MAPK4: MAPK4; mitogen-activated protein kinase 4 [EC:2.7.1.-]
- MAPK12: MAPK12; mitogen-activated protein kinase 12 [EC:2.7.1.-]
- RAC3: RAC3; ras-related C3 botulinum toxin substrate 3 (rho family small GTP binding protein Rac3)
- TLN1: TLN1; talin 1
- LOC476352 (SHC3): SHC3; neuronal Sh
References:
- Sepulveda JL et al. (2005) Assembly and signaling of adhesion complexes. Curr Top Dev Biol. PMID 16125000